(3R)-hydroxy-(13Z,16Z,19Z,22Z,25Z)-octacosapentaenoyl-CoA (cpd40733) in ModelSEED biochemistry

formula C49H76N7O18P3S, charge -4; SMILES CC/C=C\C/C=C\C/C=C\C/C=C\C/C=C\CCCCCCCCC[C@@H](O)CC(=O)SCCNC(=O)CCNC(=O)[C@H](O)C(C)(C)COP(=O)([O-])OP(=O)([O-])OC[C@H]1O[C@@H](n2cnc3c(N)ncnc32)[C@H](O)[C@@H]1OP(=O)([O-])[O-]; InChIKey WNZUYTLVQKWXFO-RQCCYJGESA-J

Synonyms: (3R,13Z,16Z,19Z,22Z,25Z)-3-hydroxyoctacosapentaenoyl-coenzyme A(4-); (R)-3-OH-C28:5(omega-3)-CoA(4-); (R)-3-hydroxy-(13Z,16Z,19Z,22Z,25Z)-octacosapentaenoyl-CoA(4-); (R)-3-hydroxy-(13Z,16Z,19Z,22Z,25Z)-octacosapentaenoyl-coenzyme A(4-); 3'-phosphonatoadenosine 5'-{3-[(3R)-3-hydroxy-4-({3-[(2-{[(3R,13Z,16Z,19Z,22Z,25Z)-3-hydroxyoctacosa-13,16,19,22,25-pentaenoyl]sulfanyl}ethyl)amino]-3-oxopropyl}amino)-2,2-dimethyl-4-oxobutyl] diphosphate}; D-3-hydroxy-(13Z,16Z,19Z,22Z,25Z)-octacosapentaenoyl-CoA(4-)

ChEBI 76468

Formed in:
- NADPH + H+ + 3-oxo-(13Z,16Z,19Z,22Z,25Z)-octacosapentaenoyl-CoA <=> NADP + (3R)-hydroxy-(13Z,16Z,19Z,22Z,25Z)-octacosapentaenoyl-CoA (rxn50994)
Consumed in:
- (3R)-hydroxy-(13Z,16Z,19Z,22Z,25Z)-octacosapentaenoyl-CoA <=> H2O + (2E,13Z,16Z,19Z,22Z,25Z)-octacosahexaenoyl-CoA (rxn50995)